Organism: Homo sapiens

Complexes listed under this subunit:
1. Glycine_a2_complex: [this subunit] [CellPhoneDB]

Subunit: GLRA2